Insig/Scap/SREBP
Signalling relations curated in SPIKE. Organism: Homo sapiens.
Involved in cholesterol metabolism and location

- Complex with members: Insigs, SCAP, SREBPs